SynGO synapse annotation of Eps-15
Organism: Drosophila melanogaster
Type: Gene Ontology causal activity model
Rationale: In figure 6 they use FM1-43 dye uptake experiments to demonstrate defects in synaptic vesicle endocytosis in Eps15 null flies.. Experimental description: from the abstract, "We generated Drosophila eps15-null mutants..."
Gene products: Eps-15

Annotated activities:
1. activity of Eps-15 [genetically encoded fluorescent electrophysiology assay, knockout: PMID 17620409]
   part of: synaptic vesicle endocytosis (occurs in neuromuscular junction) [PMID 17620409]